Pathway figure: Mitochondria-associated cell death pathways
Paper: Mitochondria and tumorigenesis: Molecular basis and therapeutic implications. Chen Huang, et al. Genes Dis. 2026 Jan;13(1). PMC12508591, F1
Candidate Homo sapiens genes, from OCR of the figure and alias matching: BAX, APAF1, TNF, RIPK1, RIPK3, NLRP3, GSDMD, GPX4, LIAS, FES, DLAT, MLKL

Caption: Mitochondria-associated cell death pathways. Mitochondria are involved in apoptosis, necrosis, pyroptosis, and iron death. At present, the research on cell apoptosis is relatively thorough, and the mechanism of mitochondria in it has also been elucidated. Mitochondria are indispensable in the process of cell apoptosis. The research on the other three cell death modes is not as clear as cell apoptosis, and the role of mitochondria in them is not indispensable. (A) Apoptosis. The BCL2 protein family drives MOMP to promote mitochondrial CytC release from the intermembrane space, then combines with APAF1, and finally activates caspase to cause apoptosis.35, 36, 37, 38 IPAs can inhibit cell apoptosis by inhibiting the activation of caspase-3 and caspase-7.274(B) Necrosis. RIPK1 and RIPK3 form a tumor to activate MLKL, and make the cell membrane permeable, leading to endocytosis.41 Mitochondria can promote phosphorylation of RIPK1 through ROS,42, 43, 44 thereby promoting necrosis. RIPK3 can, in turn, promote the increase of ROS.37,44,45(C) Pyroptosis. Inflammatory caspases cut GSDMD and activate it, making the cell membrane permeable, releasing inflammatory factors, and leading to cell death.49,50 The generation of ROS by mitochondria in response to stress can activate NLRP3 inflammasomes, thereby inducing pyroptosis. At the same time, activated caspase-1 can also initiate mitochondrial apoptosis.47,51(D) Ferroptosis, when ferritin in mitochondria chelates with free iron ions in cells. When mitochondrial function is abnormal, iron ion accumulation participates in the Fenton reaction, causing lipid peroxidation, resulting in lipid accumulation and imbalance of intracellular redox balance, leading to cell death.24,52,62(E) Cuproptosis. FDX1 reduces Cu2+ to Cu+ and facilitates the lipoylation of DLAT. Accumulated Cu+ binds to lipoylated DLAT, instigating its aggregation and triggering proteotoxic stress. BAX, BCL2-associated X protein; BAK, BCL2 antagonist/killer; MOMP, mitochondrial outer membrane permeabilization; CytC, cytochrome C; APAF1, apoptotic protease activating factor 1; TNF, tumor necrosis factor; RIPK, receptor-interacting protein kinase; TCA, tricarboxylic acid; ROS, reactive oxygen species; MLKL, mixed lineage kinase domain-like pseudo kinase; NLRP3, nucleotide-binding oligomerization domain-like receptor protein 3; G-SDMD, gasdermin-D; IL-18, interleukin 18; GSH, glutathione; GPX4, glutathione peroxidase 4; FDX1, ferredoxin 1; LA, lipoic acid; DLAT, dihydrolipoamide S-acetyltransferase; LIAS, lipoic acid synthetase
